1,7-dihydroxy-5,6,8-trimethoxyanthraquinone (cpd25769) in ModelSEED biochemistry

formula C17H14O7, charge 0, mass 330.0; SMILES COc1c(O)c(OC)c2c(c1OC)C(=O)c1cccc(O)c1C2=O; InChIKey MGRHBGCZDYUXJH-UHFFFAOYSA-N

MetaCyc CPD-9631

Formed in:
- 5-hydroxy-1,2,3,4-tetramethoxyanthraquinone => 1,7-dihydroxy-5,6,8-trimethoxyanthraquinone (rxn28431)
Consumed in:
- 1,7-dihydroxy-5,6,8-trimethoxyanthraquinone => 1,5,7-trihydroxy-6,8-dimethoxyanthraquinone (rxn28430)